Organism: Saccharomyces cerevisiae S288C
Source: CYC2008 curated catalogue

Subunits:
1. PHB1
2. PHB2

Method: Affinity Capture-Western
References: PMID 15525670

Complex: prohibitin complex